Organism: Homo sapiens
Source: miRTarBase
Content: experimentally tested microRNA to target interactions; genes are those of the organism named

Weak evidence from HITS-CLIP, PMID 19536157 (4):
- BLVRA (biliverdin reductase A)
- DYRK3 (dual specificity tyrosine phosphorylation regulated kinase 3)
- TRIP13 (thyroid hormone receptor interactor 13)
- WDFY1 (WD repeat and FYVE domain containing 1)

Weak evidence from HITS-CLIP, PMID 23313552 (3):
ASB16 ZNF33A SDHD

Weak evidence from HITS-CLIP, PMID 23824327 (2):
ELFN1, HIF1AN

Weak evidence from HITS-CLIP, PMID 27418678 (1):
PCNP

Weak evidence from PAR-CLIP, PMID 20371350 (1):
SCOC

Weak evidence from PAR-CLIP, PMID 21572407 (2):
RPL10, SKI

Weak evidence from PAR-CLIP, PMID 22012620 (1):
- SLC1A4 (solute carrier family 1 member 4)

Weak evidence from PAR-CLIP, PMID 22100165 (1):
- LRWD1 (leucine rich repeats and WD repeat domain containing 1)

Weak evidence from PAR-CLIP, PMID 22291592 (2):
- MSANTD3 (Myb/SANT DNA binding domain containing 3)
- RPP25L (ribonuclease P/MRP subunit p25 like)

Weak evidence from PAR-CLIP, PMID 23446348 (2):
- PALM2AKAP2 (PALM2 and AKAP2 fusion)
- SBNO1 (strawberry notch homolog 1)

Weak evidence from PAR-CLIP, PMID 23592263 (11):
- CDC25A (cell division cycle 25A)
- FAM217B (family with sequence similarity 217 member B)
- GNB1 (G protein subunit beta 1)
- LTBP2 (latent transforming growth factor beta binding protein 2)
- PEX10 (peroxisomal biogenesis factor 10)
- POFUT3 (protein O-fucosyltransferase 3)
- PPP2R5E (protein phosphatase 2 regulatory subunit B'epsilon)
- PRR14L (proline rich 14 like)
- SLC5A6 (solute carrier family 5 member 6)
- SNAPIN (SNAP associated protein)
- TRMT6 (tRNA methyltransferase 6 non-catalytic subunit)

Weak evidence from PAR-CLIP, PMID 24398324 (2):
- RAB25 (RAB25, member RAS oncogene family)
- FZD6 (frizzled class receptor 6)

Weak evidence from PAR-CLIP, PMID 26701625 (10):
- TIMP1 (TIMP metallopeptidase inhibitor 1)
- MAFK (MAF bZIP transcription factor K)
- PPP2R1A (protein phosphatase 2 scaffold subunit Aalpha)
- POTEG (POTE ankyrin domain family member G)
- FKBP8 (FKBP prolyl isomerase 8)
- POTEM (POTE ankyrin domain family member M)
- PIAS4 (protein inhibitor of activated STAT 4)
- LUZP1 (leucine zipper protein 1)
- CDK6 (cyclin dependent kinase 6)
- ANXA6 (annexin A6)

Weak evidence from PAR-CLIP, PMID 27292025 (4):
- ASAP1 (ArfGAP with SH3 domain, ankyrin repeat and PH domain 1)
- IGSF8 (immunoglobulin superfamily member 8)
- JPT2 (Jupiter microtubule associated homolog 2)
- TMEM184B (transmembrane protein 184B)

microRNA: hsa-miR-3138
